MNXR133095: lignin peroxidase

Reaction: compound 0056617 (MNXM166133) + H2O2 (MNXM732620) = Acceptor (MNXM8975) + 2 H2O (WATER)
Not balanced or not checked.
EC numbers: 1.11.1.14 (lignin peroxidase)

The same reaction in each source database:
- SABIO-RK 6978: H2O2 + 3-Bromophenol = 2 H2O + Oxidized donor
